photosynthesis light reactions (MetaCyc pathway)

6 reactions in ModelSEED biochemistry, ordered through shared intermediates.

1. NADP + H+ + 2 Reduced-ferredoxins <=> NADPH + 2 Oxidized-ferredoxins
  TPNH-ferredoxin reductase, rxn17196; EC 1.18.1.2
2. Oxidized-Plastocyanins [inside] + Reduced-ferredoxins [outside] <=> hn [inside] + Oxidized-ferredoxins [outside] + Plastocyanin-Reduced [inside]
  unnamed reaction, rxn42904; EC 1.97.1.12
3. 2 H2O + 2 Plastoquinone A + 4 hn <=> O2 + 2 Plastoquinol-9
  H2O:plastoquinone reductase (light-dependent), rxn20632; EC 1.10.3.9
4. Plastoquinol-9 + 2 Oxidized-Plastocyanins <=> 2 H+ + Plastoquinone A + 2 Plastocyanin-Reduced
  plastoquinol-plastocyanin reductase, rxn20595; EC 1.10.9.1, 1.10.99.1
5. O2 [inside] + 4 H+ [inside] + 2 Plastoquinol-9 [inside] <=> 2 H2O [inside] + 4 H+ [outside] + 2 Plastoquinone A [inside] + hn [inside]
  unnamed reaction, rxn46370; EC 1.10.3.9
6. 2 H+ [outside] + Plastoquinol-9 [inside] + 2 Oxidized-Plastocyanins [inside] <=> 4 H+ [inside] + Plastoquinone A [inside] + 2 Plastocyanin-Reduced [inside]
  unnamed reaction, rxn47815; EC 7.1.1.f

Classes: Hydrogen Production; ; Ethylene Biosynthesis; Storage Compound Biosynthesis; Electron Transfer; Fermentation to Alcohols; ; Plant Hormone Biosynthesis; Hormone Biosynthesis; Generation of Precursor Metabolite and Energy

Contained in: superpathway of photosynthetic hydrogen production; oxygenic photosynthesis; ethylene biosynthesis V (engineered); photosynthetic 3-hydroxybutanoate biosynthesis (engineered); 1-butanol autotrophic biosynthesis (engineered)